A human disease entry

Genes
MARK3 (microtubule affinity regulating kinase 3)

Name of this disease: Visual impairment and progressive phthisis bulbi
KEGG disease H02775
Category: Nervous system disease

Visual impairment and progressive phthisis bulbi (VIPB) is a rare autosomal recessive disorder characterized by congenital vision loss and progressive eye degeneration. It has been reported that mutations in MARK3 cause this disease. MARK3, a member of the MARK family, regulates several essential pathways, including the cell cycle, ciliated cell differentiation, and osteoclast differentiation.

Classification
Human diseases in ICD-11 classification > 09 Diseases of the visual system > Disorders of the eyeball affecting both anterior and posterior segments > 9C22  Eyeball deformity

Cross-references
ICD-11: 9C22.1
OMIM: 618283

References
Ansar M et al. Visual impairment and progressive phthisis bulbi caused by recessive pathogenic variant in MARK3. Hum Mol Genet 27:2703-2711 (2018) doi:10.1093/hmg/ddy180
Yang J et al. MARK3 kinase: Regulation and physiologic roles. Cell Signal 103:110578 (2023) doi:10.1016/j.cellsig.2022.110578
